Organism: Acidothermus cellulolyticus (strain ATCC 43068 / DSM 8971 / 11B)

Sub-pathway: glycine from L-serine
Step 1 of 1: Serine hydroxymethyltransferase, gene glyA (Acel_1537), UniProt A0LV49, EC 2.1.2.1
  (6R)-5,10-methylene-5,6,7,8-tetrahydrofolate + glycine + H2O = (6S)-5,6,7,8-tetrahydrofolate + L-serine [RHEA:15481]
  Cofactors: pyridoxal 5'-phosphate
  Location: Cytoplasm
  Function: Catalyzes the reversible interconversion of serine and glycine with tetrahydrofolate (THF) serving as the one-carbon carrier. This reaction serves as the major source of one-carbon groups required for the biosynthesis of purines, thymidylate, methionine, and other important biomolecules. Also exhibits THF-independent aldolase activity toward beta-hydroxyamino acids, producing glycine and aldehydes, via a retro-aldol mechanism.
  Evidence for the pathway: by sequence model

Pathway: glycine biosynthesis (amino-acid biosynthesis) in Acidothermus cellulolyticus (strain ATCC 43068 / DSM 8971 / 11B).
